Piperazine
KEGG drug group DG01023

Members
- D00807  Piperazine (USP)
- D01393  Piperazine phosphate (USP); Piperazine phosphate hydrate (JP19)
- D02127  Piperazine citrate (USP)
- D02145  Piperazine adipate (JP19/USP)
- D05486  Piperazine edetate calcium (USAN/INN)
- D06224  Triclofenol piperazine (USAN/INN)
- D08381  Piperazine hexahydrate
- D09653  Piperazine dihydrochloride (USP)

Comment
- ATC code: P02CB01
